BCL7C: innate immunity interactions
Curated in InnateDB. Organism: Homo sapiens.

- APP physically associates with BCL7C (physical association). protein array, PMID 21832049